Relations of Homo sapiens DLG1-AS1 in Comparative Toxicogenomics Database, through Pathway Commons

DLG1-AS1 is affected by benzo[a]pyrene [PMID 32234424].